Sugars
Homo sapiens, Comparative Toxicogenomics Database, MeSH D000073893

Interactions in context:
- DDIT3 protein inhibits the reaction [[Huang Qi co-treated with Coptidis rhizoma extract co-treated with Aconitic Acid co-treated with Centella asiatica extract] inhibits the reaction [[Sugars co-treated with TGFB1 protein] results in increased expression of ACTA2 mRNA]] (PMID 38282657)
- DDIT3 protein inhibits the reaction [[Huang Qi co-treated with Coptidis rhizoma extract co-treated with Aconitic Acid co-treated with Centella asiatica extract] inhibits the reaction [[Sugars co-treated with TGFB1 protein] results in increased expression of ACTA2 protein]] (PMID 38282657)
- [Huang Qi co-treated with Coptidis rhizoma extract co-treated with Aconitic Acid co-treated with Centella asiatica extract] inhibits the reaction [[Sugars co-treated with TGFB1 protein] results in increased expression of ACTA2 mRNA] (PMID 38282657)
- [Huang Qi co-treated with Coptidis rhizoma extract co-treated with Aconitic Acid co-treated with Centella asiatica extract] inhibits the reaction [[Sugars co-treated with TGFB1 protein] results in increased expression of ACTA2 protein] (PMID 38282657)
- MEG8 inhibits the reaction [[Huang Qi co-treated with Coptidis rhizoma extract co-treated with Aconitic Acid co-treated with Centella asiatica extract] inhibits the reaction [[Sugars co-treated with TGFB1 protein] results in increased expression of ACTA2 mRNA]] (PMID 38282657)
- MEG8 inhibits the reaction [[Huang Qi co-treated with Coptidis rhizoma extract co-treated with Aconitic Acid co-treated with Centella asiatica extract] inhibits the reaction [[Sugars co-treated with TGFB1 protein] results in increased expression of ACTA2 protein]] (PMID 38282657)
- [Sugars co-treated with TGFB1 protein] results in increased expression of ACTA2 mRNA (PMID 38282657)
- [Sugars co-treated with TGFB1 protein] results in increased expression of ACTA2 protein (PMID 38282657)
- DDIT3 protein inhibits the reaction [[Huang Qi co-treated with Coptidis rhizoma extract co-treated with Aconitic Acid co-treated with Centella asiatica extract] inhibits the reaction [[Sugars co-treated with TGFB1 protein] results in decreased expression of ATF3 mRNA]] (PMID 38282657)
- DDIT3 protein inhibits the reaction [[Huang Qi co-treated with Coptidis rhizoma extract co-treated with Aconitic Acid co-treated with Centella asiatica extract] inhibits the reaction [[Sugars co-treated with TGFB1 protein] results in decreased expression of ATF3 protein]] (PMID 38282657)
- [Huang Qi co-treated with Coptidis rhizoma extract co-treated with Aconitic Acid co-treated with Centella asiatica extract] inhibits the reaction [[Sugars co-treated with TGFB1 protein] results in decreased expression of ATF3 mRNA] (PMID 38282657)
- [Huang Qi co-treated with Coptidis rhizoma extract co-treated with Aconitic Acid co-treated with Centella asiatica extract] inhibits the reaction [[Sugars co-treated with TGFB1 protein] results in decreased expression of ATF3 protein] (PMID 38282657)
- MEG8 protein inhibits the reaction [[Huang Qi co-treated with Coptidis rhizoma extract co-treated with Aconitic Acid co-treated with Centella asiatica extract] inhibits the reaction [[Sugars co-treated with TGFB1 protein] results in decreased expression of ATF3 mRNA]] (PMID 38282657)
- MEG8 protein inhibits the reaction [[Huang Qi co-treated with Coptidis rhizoma extract co-treated with Aconitic Acid co-treated with Centella asiatica extract] inhibits the reaction [[Sugars co-treated with TGFB1 protein] results in decreased expression of ATF3 protein]] (PMID 38282657)
- [Sugars co-treated with TGFB1 protein] results in decreased expression of ATF3 mRNA (PMID 38282657)
- [Sugars co-treated with TGFB1 protein] results in decreased expression of ATF3 protein (PMID 38282657)
- DDIT3 protein inhibits the reaction [[Huang Qi co-treated with Coptidis rhizoma extract co-treated with Aconitic Acid co-treated with Centella asiatica extract] inhibits the reaction [[Sugars co-treated with TGFB1 protein] results in decreased expression of CELF2 protein]] (PMID 38282657)
- DDIT3 protein inhibits the reaction [[Huang Qi co-treated with Coptidis rhizoma extract co-treated with Aconitic Acid co-treated with Centella asiatica extract] inhibits the reaction [[Sugars co-treated with TGFB1 protein] results in increased expression of CELF2 mRNA]] (PMID 38282657)
- [Huang Qi co-treated with Coptidis rhizoma extract co-treated with Aconitic Acid co-treated with Centella asiatica extract] inhibits the reaction [[Sugars co-treated with TGFB1 protein] results in decreased expression of CELF2 protein] (PMID 38282657)
- [Huang Qi co-treated with Coptidis rhizoma extract co-treated with Aconitic Acid co-treated with Centella asiatica extract] inhibits the reaction [[Sugars co-treated with TGFB1 protein] results in increased expression of CELF2 mRNA] (PMID 38282657)
- MEG8 protein inhibits the reaction [[Huang Qi co-treated with Coptidis rhizoma extract co-treated with Aconitic Acid co-treated with Centella asiatica extract] inhibits the reaction [[Sugars co-treated with TGFB1 protein] results in decreased expression of CELF2 protein]] (PMID 38282657)
- MEG8 protein inhibits the reaction [[Huang Qi co-treated with Coptidis rhizoma extract co-treated with Aconitic Acid co-treated with Centella asiatica extract] inhibits the reaction [[Sugars co-treated with TGFB1 protein] results in increased expression of CELF2 mRNA]] (PMID 38282657)
- [Sugars co-treated with TGFB1 protein] results in decreased expression of CELF2 protein (PMID 38282657)
- [Sugars co-treated with TGFB1 protein] results in increased expression of CELF2 mRNA (PMID 38282657)
- DDIT3 protein inhibits the reaction [[Huang Qi co-treated with Coptidis rhizoma extract co-treated with Aconitic Acid co-treated with Centella asiatica extract] inhibits the reaction [[Sugars co-treated with TGFB1 protein] results in decreased expression of CPEB4 mRNA]] (PMID 38282657)
- DDIT3 protein inhibits the reaction [[Huang Qi co-treated with Coptidis rhizoma extract co-treated with Aconitic Acid co-treated with Centella asiatica extract] inhibits the reaction [[Sugars co-treated with TGFB1 protein] results in decreased expression of CPEB4 protein]] (PMID 38282657)
- [Huang Qi co-treated with Coptidis rhizoma extract co-treated with Aconitic Acid co-treated with Centella asiatica extract] inhibits the reaction [[Sugars co-treated with TGFB1 protein] results in decreased expression of CPEB4 mRNA] (PMID 38282657)
- [Huang Qi co-treated with Coptidis rhizoma extract co-treated with Aconitic Acid co-treated with Centella asiatica extract] inhibits the reaction [[Sugars co-treated with TGFB1 protein] results in decreased expression of CPEB4 protein] (PMID 38282657)
- MEG8 protein inhibits the reaction [[Huang Qi co-treated with Coptidis rhizoma extract co-treated with Aconitic Acid co-treated with Centella asiatica extract] inhibits the reaction [[Sugars co-treated with TGFB1 protein] results in decreased expression of CPEB4 mRNA]] (PMID 38282657)
- MEG8 protein inhibits the reaction [[Huang Qi co-treated with Coptidis rhizoma extract co-treated with Aconitic Acid co-treated with Centella asiatica extract] inhibits the reaction [[Sugars co-treated with TGFB1 protein] results in decreased expression of CPEB4 protein]] (PMID 38282657)
- [Sugars co-treated with TGFB1 protein] results in decreased expression of CPEB4 mRNA (PMID 38282657)
- [Sugars co-treated with TGFB1 protein] results in decreased expression of CPEB4 protein (PMID 38282657)
- DDIT3 protein inhibits the reaction [[Huang Qi co-treated with Coptidis rhizoma extract co-treated with Aconitic Acid co-treated with Centella asiatica extract] inhibits the reaction [[Sugars co-treated with TGFB1 protein] results in decreased expression of EDEM3 protein]] (PMID 38282657)
- DDIT3 protein inhibits the reaction [[Huang Qi co-treated with Coptidis rhizoma extract co-treated with Aconitic Acid co-treated with Centella asiatica extract] inhibits the reaction [[Sugars co-treated with TGFB1 protein] results in increased expression of EDEM3 mRNA]] (PMID 38282657)
- DDIT3 protein inhibits the reaction [[Huang Qi co-treated with Coptidis rhizoma extract co-treated with Aconitic Acid co-treated with Centella asiatica extract] inhibits the reaction [[Sugars co-treated with TGFB1 protein] results in increased expression of FN1 protein]] (PMID 38282657)
- DDIT3 protein inhibits the reaction [[Huang Qi co-treated with Coptidis rhizoma extract co-treated with Aconitic Acid co-treated with Centella asiatica extract] inhibits the reaction [[Sugars co-treated with TGFB1 protein] results in increased expression of LAMA1 protein]] (PMID 38282657)
- DDIT3 protein inhibits the reaction [[Huang Qi co-treated with Coptidis rhizoma extract co-treated with Aconitic Acid co-treated with Centella asiatica extract] inhibits the reaction [[Sugars co-treated with TGFB1 protein] results in increased expression of MIR377]] (PMID 38282657)
- DDIT3 protein inhibits the reaction [[Huang Qi co-treated with Coptidis rhizoma extract co-treated with Aconitic Acid co-treated with Centella asiatica extract] inhibits the reaction [[Sugars co-treated with TGFB1 protein] results in increased expression of MIR379]] (PMID 38282657)
- DDIT3 protein inhibits the reaction [[Huang Qi co-treated with Coptidis rhizoma extract co-treated with Aconitic Acid co-treated with Centella asiatica extract] inhibits the reaction [[Sugars co-treated with TGFB1 protein] results in increased expression of MIR494]] (PMID 38282657)
- DDIT3 protein inhibits the reaction [[Huang Qi co-treated with Coptidis rhizoma extract co-treated with Aconitic Acid co-treated with Centella asiatica extract] inhibits the reaction [[Sugars co-treated with TGFB1 protein] results in increased expression of MIR495]] (PMID 38282657)
- DDIT3 protein inhibits the reaction [[Huang Qi co-treated with Coptidis rhizoma extract co-treated with Aconitic Acid co-treated with Centella asiatica extract] inhibits the reaction [[Sugars co-treated with TGFB1 protein] results in increased phosphorylation of SMAD2 protein]] (PMID 38282657)
- DDIT3 protein inhibits the reaction [[Huang Qi co-treated with Coptidis rhizoma extract co-treated with Aconitic Acid co-treated with Centella asiatica extract] inhibits the reaction [[Sugars co-treated with TGFB1 protein] results in increased phosphorylation of SMAD3 protein]] (PMID 38282657)
- [Huang Qi co-treated with Coptidis rhizoma extract co-treated with Aconitic Acid co-treated with Centella asiatica extract] inhibits the reaction [[Sugars co-treated with TGFB1 protein] results in increased expression of DDIT3 mRNA] (PMID 38282657)
- [Huang Qi co-treated with Coptidis rhizoma extract co-treated with Aconitic Acid co-treated with Centella asiatica extract] inhibits the reaction [[Sugars co-treated with TGFB1 protein] results in increased expression of DDIT3 protein] (PMID 38282657)
- [Sugars co-treated with TGFB1 protein] results in increased expression of DDIT3 mRNA (PMID 38282657)
- [Sugars co-treated with TGFB1 protein] results in increased expression of DDIT3 protein (PMID 38282657)
- [Huang Qi co-treated with Coptidis rhizoma extract co-treated with Aconitic Acid co-treated with Centella asiatica extract] inhibits the reaction [[Sugars co-treated with TGFB1 protein] results in decreased expression of EDEM3 mRNA] (PMID 38282657)
- [Huang Qi co-treated with Coptidis rhizoma extract co-treated with Aconitic Acid co-treated with Centella asiatica extract] inhibits the reaction [[Sugars co-treated with TGFB1 protein] results in decreased expression of EDEM3 protein] (PMID 38282657)
- MEG8 protein inhibits the reaction [[Huang Qi co-treated with Coptidis rhizoma extract co-treated with Aconitic Acid co-treated with Centella asiatica extract] inhibits the reaction [[Sugars co-treated with TGFB1 protein] results in decreased expression of EDEM3 protein]] (PMID 38282657)
- MEG8 protein inhibits the reaction [[Huang Qi co-treated with Coptidis rhizoma extract co-treated with Aconitic Acid co-treated with Centella asiatica extract] inhibits the reaction [[Sugars co-treated with TGFB1 protein] results in increased expression of EDEM3 mRNA]] (PMID 38282657)
- [Sugars co-treated with TGFB1 protein] results in decreased expression of EDEM3 mRNA (PMID 38282657)
- [Sugars co-treated with TGFB1 protein] results in decreased expression of EDEM3 protein (PMID 38282657)
- MEG8 inhibits the reaction [[Huang Qi co-treated with Coptidis rhizoma extract co-treated with Aconitic Acid co-treated with Centella asiatica extract] inhibits the reaction [[Sugars co-treated with TGFB1 protein] results in increased expression of FN1 protein]] (PMID 38282657)
- [Sugars co-treated with TGFB1 protein] results in increased expression of FN1 protein (PMID 38282657)
- [Anti-Inflammatory Agents binds to and results in decreased activity of GPR4 protein] inhibits the reaction [[Biological Factors binds to Sugars] which results in increased expression of IL1B mRNA] (PMID 32370492)
- [Anti-Inflammatory Agents binds to and results in decreased activity of GPR4 protein] inhibits the reaction [[Biological Factors binds to Sugars] which results in increased expression of IL1B protein] (PMID 32370492)
- [Anti-Inflammatory Agents binds to and results in decreased activity of GPR4 protein] inhibits the reaction [[Biological Factors binds to Sugars] which results in increased expression of IL6 mRNA] (PMID 32370492)
- [Anti-Inflammatory Agents binds to and results in decreased activity of GPR4 protein] inhibits the reaction [[Biological Factors binds to Sugars] which results in increased expression of IL6 protein] (PMID 32370492)
- [Anti-Inflammatory Agents binds to and results in decreased activity of GPR4 protein] inhibits the reaction [[Biological Factors binds to Sugars] which results in increased expression of MMP13 mRNA] (PMID 32370492)
- [Anti-Inflammatory Agents binds to and results in decreased activity of GPR4 protein] inhibits the reaction [[Biological Factors binds to Sugars] which results in increased expression of MMP13 protein] (PMID 32370492)
- [Anti-Inflammatory Agents binds to and results in decreased activity of GPR4 protein] inhibits the reaction [[Biological Factors binds to Sugars] which results in increased expression of MMP3 mRNA] (PMID 32370492)
- [Anti-Inflammatory Agents binds to and results in decreased activity of GPR4 protein] inhibits the reaction [[Biological Factors binds to Sugars] which results in increased expression of MMP3 protein] (PMID 32370492)
- [Anti-Inflammatory Agents binds to and results in decreased activity of GPR4 protein] inhibits the reaction [[Biological Factors binds to Sugars] which results in increased expression of NOS2 mRNA] (PMID 32370492)
- [Anti-Inflammatory Agents binds to and results in decreased activity of GPR4 protein] inhibits the reaction [[Biological Factors binds to Sugars] which results in increased expression of NOS2 protein] (PMID 32370492)
- [Anti-Inflammatory Agents binds to and results in decreased activity of GPR4 protein] inhibits the reaction [[Biological Factors binds to Sugars] which results in increased expression of PTGS2 mRNA] (PMID 32370492)
- [Anti-Inflammatory Agents binds to and results in decreased activity of GPR4 protein] inhibits the reaction [[Biological Factors binds to Sugars] which results in increased expression of PTGS2 protein] (PMID 32370492)
- [Anti-Inflammatory Agents binds to and results in decreased activity of GPR4 protein] inhibits the reaction [[Biological Factors binds to Sugars] which results in increased expression of TNF mRNA] (PMID 32370492)
- [Anti-Inflammatory Agents binds to and results in decreased activity of GPR4 protein] inhibits the reaction [[Biological Factors binds to Sugars] which results in increased expression of TNF protein] (PMID 32370492)
- [Biological Factors binds to Sugars] which results in increased expression of GPR4 mRNA (PMID 32370492)
- [Biological Factors binds to Sugars] which results in increased expression of GPR4 protein (PMID 32370492)
- [Huang Qi co-treated with Coptidis rhizoma extract co-treated with Aconitic Acid co-treated with Centella asiatica extract] inhibits the reaction [[Sugars co-treated with TGFB1 protein] results in increased expression of HSPA5 protein] (PMID 38282657)
- [Sugars co-treated with TGFB1 protein] results in increased expression of HSPA5 mRNA (PMID 38282657)
- [Biological Factors binds to Sugars] which results in increased expression of IL1B mRNA (PMID 32370492)
- [Biological Factors binds to Sugars] which results in increased expression of IL1B protein (PMID 32370492)
- [Biological Factors binds to Sugars] which results in increased expression of IL6 mRNA (PMID 32370492)
- [Biological Factors binds to Sugars] which results in increased expression of IL6 protein (PMID 32370492)
- [Huang Qi co-treated with Coptidis rhizoma extract co-treated with Aconitic Acid co-treated with Centella asiatica extract] inhibits the reaction [[Sugars co-treated with TGFB1 protein] results in increased expression of LAMA1 protein] (PMID 38282657)
- MEG8 inhibits the reaction [[Huang Qi co-treated with Coptidis rhizoma extract co-treated with Aconitic Acid co-treated with Centella asiatica extract] inhibits the reaction [[Sugars co-treated with TGFB1 protein] results in increased expression of LAMA1 protein]] (PMID 38282657)
- [Sugars co-treated with TGFB1 protein] results in increased expression of LAMA1 protein (PMID 38282657)
- [Huang Qi co-treated with Coptidis rhizoma extract co-treated with Aconitic Acid co-treated with Centella asiatica extract] inhibits the reaction [[Sugars co-treated with TGFB1 protein] results in increased expression of MEG8 mRNA] (PMID 38282657)
- MEG8 inhibits the reaction [[Huang Qi co-treated with Coptidis rhizoma extract co-treated with Aconitic Acid co-treated with Centella asiatica extract] inhibits the reaction [[Sugars co-treated with TGFB1 protein] results in increased phosphorylation of SMAD2 protein]] (PMID 38282657)
- MEG8 inhibits the reaction [[Huang Qi co-treated with Coptidis rhizoma extract co-treated with Aconitic Acid co-treated with Centella asiatica extract] inhibits the reaction [[Sugars co-treated with TGFB1 protein] results in increased phosphorylation of SMAD3 protein]] (PMID 38282657)
- MEG8 protein inhibits the reaction [[Huang Qi co-treated with Coptidis rhizoma extract co-treated with Aconitic Acid co-treated with Centella asiatica extract] inhibits the reaction [[Sugars co-treated with TGFB1 protein] results in increased expression of MIR377]] (PMID 38282657)
- MEG8 protein inhibits the reaction [[Huang Qi co-treated with Coptidis rhizoma extract co-treated with Aconitic Acid co-treated with Centella asiatica extract] inhibits the reaction [[Sugars co-treated with TGFB1 protein] results in increased expression of MIR379]] (PMID 38282657)
- MEG8 protein inhibits the reaction [[Huang Qi co-treated with Coptidis rhizoma extract co-treated with Aconitic Acid co-treated with Centella asiatica extract] inhibits the reaction [[Sugars co-treated with TGFB1 protein] results in increased expression of MIR494]] (PMID 38282657)
- MEG8 protein inhibits the reaction [[Huang Qi co-treated with Coptidis rhizoma extract co-treated with Aconitic Acid co-treated with Centella asiatica extract] inhibits the reaction [[Sugars co-treated with TGFB1 protein] results in increased expression of MIR495]] (PMID 38282657)
- [Sugars co-treated with TGFB1 protein] results in increased expression of MEG8 mRNA (PMID 38282657)
- [Huang Qi co-treated with Coptidis rhizoma extract co-treated with Aconitic Acid co-treated with Centella asiatica extract] inhibits the reaction [[Sugars co-treated with TGFB1 protein] results in increased expression of MIR377] (PMID 38282657)
- [Sugars co-treated with TGFB1 protein] results in increased expression of MIR377 (PMID 38282657)
- [Huang Qi co-treated with Coptidis rhizoma extract co-treated with Aconitic Acid co-treated with Centella asiatica extract] inhibits the reaction [[Sugars co-treated with TGFB1 protein] results in increased expression of MIR379] (PMID 38282657)
- [Sugars co-treated with TGFB1 protein] results in increased expression of MIR379 (PMID 38282657)
- [Huang Qi co-treated with Coptidis rhizoma extract co-treated with Aconitic Acid co-treated with Centella asiatica extract] inhibits the reaction [[Sugars co-treated with TGFB1 protein] results in increased expression of MIR494] (PMID 38282657)
- [Sugars co-treated with TGFB1 protein] results in increased expression of MIR494 (PMID 38282657)
- [Huang Qi co-treated with Coptidis rhizoma extract co-treated with Aconitic Acid co-treated with Centella asiatica extract] inhibits the reaction [[Sugars co-treated with TGFB1 protein] results in increased expression of MIR495] (PMID 38282657)
- [Sugars co-treated with TGFB1 protein] results in increased expression of MIR495 (PMID 38282657)
- [Biological Factors binds to Sugars] which results in increased expression of MMP13 mRNA (PMID 32370492)
- [Biological Factors binds to Sugars] which results in increased expression of MMP13 protein (PMID 32370492)
- [Biological Factors binds to Sugars] which results in increased expression of MMP3 mRNA (PMID 32370492)
- [Biological Factors binds to Sugars] which results in increased expression of MMP3 protein (PMID 32370492)
- [Biological Factors binds to Sugars] which results in increased expression of NOS2 mRNA (PMID 32370492)
- [Biological Factors binds to Sugars] which results in increased expression of NOS2 protein (PMID 32370492)
- [Biological Factors binds to Sugars] which results in increased expression of PTGS2 mRNA (PMID 32370492)
- [Biological Factors binds to Sugars] which results in increased expression of PTGS2 protein (PMID 32370492)
- [Huang Qi co-treated with Coptidis rhizoma extract co-treated with Aconitic Acid co-treated with Centella asiatica extract] inhibits the reaction [[Sugars co-treated with TGFB1 protein] results in increased phosphorylation of SMAD2 protein] (PMID 38282657)
- [Sugars co-treated with TGFB1 protein] results in increased phosphorylation of SMAD2 protein (PMID 38282657)
- [Huang Qi co-treated with Coptidis rhizoma extract co-treated with Aconitic Acid co-treated with Centella asiatica extract] inhibits the reaction [[Sugars co-treated with TGFB1 protein] results in increased phosphorylation of SMAD3 protein] (PMID 38282657)
- [Sugars co-treated with TGFB1 protein] results in increased phosphorylation of SMAD3 protein (PMID 38282657)
- [Biological Factors binds to Sugars] which results in increased expression of TNF mRNA (PMID 32370492)
- [Biological Factors binds to Sugars] which results in increased expression of TNF protein (PMID 32370492)

Effects on cell and tissue processes:
- [Anti-Inflammatory Agents binds to and results in decreased activity of GPR4 protein] inhibits the reaction [[Biological Factors binds to Sugars] which results in increased positive regulation of collagen catabolic process], in Chondrocytes, Cell Line (PMID 32370492)
- [Biological Factors binds to Sugars] which results in increased positive regulation of collagen catabolic process, in Chondrocytes, Cell Line (PMID 32370492)
- [Anti-Inflammatory Agents binds to and results in decreased activity of GPR4 protein] inhibits the reaction [[Biological Factors binds to Sugars] which results in increased positive regulation of NF-kappaB transcription factor activity], in Chondrocytes, Cell Line (PMID 32370492)
- [Biological Factors binds to Sugars] which results in increased positive regulation of NF-kappaB transcription factor activity, in Chondrocytes, Cell Line (PMID 32370492)
- [Anti-Inflammatory Agents binds to and results in decreased activity of GPR4 protein] inhibits the reaction [[Biological Factors binds to Sugars] which results in increased positive regulation of nitric oxide biosynthetic process], in Chondrocytes, Cell Line (PMID 32370492)
- [Anti-Inflammatory Agents binds to and results in decreased activity of GPR4 protein] inhibits the reaction [[Biological Factors binds to Sugars] which results in increased positive regulation of prostaglandin biosynthetic process], in Chondrocytes, Cell Line (PMID 32370492)
- [Anti-Inflammatory Agents binds to and results in decreased activity of GPR4 protein] inhibits the reaction [[[Biological Factors binds to Sugars] which results in increased positive regulation of prostaglandin biosynthetic process] which results in increased abundance of Dinoprostone], in Chondrocytes, Cell Line (PMID 32370492)
- [Biological Factors binds to Sugars] which results in increased positive regulation of prostaglandin biosynthetic process, in Chondrocytes, Cell Line (PMID 32370492)
- [[Biological Factors binds to Sugars] which results in increased positive regulation of prostaglandin biosynthetic process] which results in increased abundance of Dinoprostone, in Chondrocytes, Cell Line (PMID 32370492)
- [Anti-Inflammatory Agents binds to and results in decreased activity of GPR4 protein] inhibits the reaction [[[Biological Factors binds to Sugars] which results in increased positive regulation of protein localization to nucleus] which affects the localization of RELA protein], in Chondrocytes, Cell Line (PMID 32370492)
- [Biological Factors binds to Sugars] which results in increased positive regulation of protein localization to nucleus, in Chondrocytes, Cell Line (PMID 32370492)
- [[Biological Factors binds to Sugars] which results in increased positive regulation of protein localization to nucleus] which affects the localization of RELA protein, in Chondrocytes, Cell Line (PMID 32370492)
